Text mining of the figure suggests these Homo sapiens genes: STAT1, EGFR, SP1

Caption: Human cytomegalovirus (HCMV) glycoprotein binding to cognate receptors controls viral signaling, trafficking and the key cellular functions required for productive infection of monocytes. The HCMV glycoproteins bind several cellular receptors, including EGFR and the β1- and β3-integrins. Following binding, these receptor engagements trigger a variety of signal transduction pathways in the infected monocyte. For example, gB binding to EGFR results in activation of the intrinsic EGFR tyrosine kinase and down stream signaling that is required for entry, for the unique multi-vesicular nuclear translocation process seen in monocytes, as well as for motility, and the survival of the monocytes and their differentiation into macrophages. The engagement of the pentameric complex, gH/gL/UL128-131 with β1- and β3-integrins on the surface of monocytes activates c-Src to drive the required signaling pathways needed for entry, nuclear translocation, motility, survival and differentiation. More specifically, this downstream signaling following EGFR and integrin engagement acts in concert to activate numerous down stream signaling pathways, including the NF-κB pathway, PI(3)K, and the MAPK pathway, which culminates in enhanced transactivation of many host cell promoters via increases in transcriptional regulators, altercations in actin regulatory proteins that modulate motility (such as N-WASP and paxillin) and changes in Mcl-1 and Bcl-2 to promote survival of short-lived monocytes.
Paper: Human Cytomegalovirus Host Interactions: EGFR and Host Cell Signaling Is a Point of Convergence Between Viral Infection and Functional Changes in Infected Cells. Byeong-Jae Lee, et al. Front Microbiol. 2021;12:660901. PMC8138183, F2
Pathway figure: Human Cytomegalovirus Host Interactions: EGFR and Host Cell Signaling Is a Point of Convergence Between Viral Infection and Functional Changes in Infected Cells
